Iron-sulfur cluster biosynthesis in Kluyveromyces lactis (strain ATCC 8585 / CBS 2359 / DSM 70799 / NBRC 1267 / NRRL Y-1140 / WM37) (Yeast) (Candida sphaerica)

Class: Cofactor biosynthesis

Member: Iron sulfur cluster assembly protein 1, mitochondrial, gene ISU1 (KLLA0D07161g), UniProt Q6CRQ9
  Cofactors: [2Fe-2S] cluster
  Location: Mitochondrion matrix
  Function: Scaffold protein for the de novo synthesis of iron-sulfur (Fe-S) clusters within mitochondria, which is required for maturation of both mitochondrial and cytoplasmic [2Fe-2S] and [4Fe-4S] proteins. First, a [2Fe-2S] cluster is transiently assembled on the scaffold protein ISU1. In a second step, the cluster is released from ISU1, transferred to a glutaredoxin, followed by the formation of mitochondrial [2Fe-2S] proteins, the synthesis of [4Fe-4S] clusters and their target-specific insertion into the recipient apoproteins. Cluster assembly on ISU1 depends on the function of the cysteine desulfurase complex NFS1-ISD11, which serves as the sulfur donor for cluster synthesis, the iron-binding protein frataxin as the putative iron donor, and the electron transfer chain comprised of ferredoxin reductase and ferredoxin, which receive their electrons from NADH.
  Evidence for the pathway: by similarity
